Formation of the HIV-1 Early Elongation Complex

Organism: Homo sapiens
Source: Reactome R-HSA-167158

This HIV-1 event was inferred from the corresponding human RNA Poll II transcription event. The details relevant to HIV-1 are described below. Formation of the early elongation complex involves hypophosphorylation of RNA Pol II CTD by FCP1P protein, association of the DSIF complex with RNA Pol II, and formation of DSIF:NELF:HIV-1 early elongation complex as described below (Mandal et al 2002; Kim et al 2003; Yamaguchi et al 2002).
PMID: 11940650, 12653964, 12370301

Part of: HIV Transcription Elongation

Steps in order:

Reaction 1: Recognition and binding of the HIV-1 mRNA cap by the cap-binding complex
HIV-1 Polymerase II (phosphorylated):TFIIF:capped pre-mRNA + Cap Binding Complex (CBC) => HIV-1 capped pre-mRNA:CBC:RNA Pol II (phosphorylated) complex
Location: nucleoplasm
The cap binding complex binds to the methylated GMP cap on the nascent mRNA transcript (Gonatopoulos-Pournatzis & Cowling 2014).
Where:
  HIV-1 Polymerase II (phosphorylated):TFIIF:capped pre-mRNA = complex of RNA polymerase II (phosphorylated):TFIIF complex, capped HIV-1 pre-mRNA
  RNA polymerase II (phosphorylated):TFIIF complex = complex of TFIIF, RNA Polymerase II holoenzyme complex (phosphorylated)
  TFIIF = complex of GTF2F2, GTF2F1
  RNA Polymerase II holoenzyme complex (phosphorylated) = complex of POLR2J, POLR2G, POLR2H, POLR2E, POLR2L, POLR2B, POLR2K, POLR2I, POLR2D, POLR2C, POLR2F, p-S5(CTD)-POLR2A
  p-S5(CTD)-POLR2A: with O-phospho-L-serine at 1843, O-phospho-L-serine at 1850, O-phospho-L-serine at 1857, O-phospho-L-serine at 1864, O-phospho-L-serine at 1871, O-phospho-L-serine at 1878, O-phospho-L-serine at 1892, O-phospho-L-serine at 1899, O-phospho-L-serine at 1906, O-phospho-L-serine at 1913, O-phospho-L-serine at 1920, O-phospho-L-serine at 1927, O-phospho-L-serine at 1934
  Cap Binding Complex (CBC) = complex of NCBP2, NCBP1
  HIV-1 capped pre-mRNA:CBC:RNA Pol II (phosphorylated) complex = complex of HIV-1 Polymerase II (phosphorylated):TFIIF:capped pre-mRNA, Cap Binding Complex (CBC)
PMID: 24354960
Leads to: step 2

Reaction 2: Hypophosphorylation of RNA Pol II CTD by FCP1P protein
HIV-1 capped pre-mRNA:CBC:RNA Pol II (phosphorylated) complex + TFIIH + CTDP1 => TFIIH + RNA Pol II (hypophosphorylated):capped pre-mRNA complex
Location: nucleoplasm
Catalyst: CTDP1, phosphoprotein phosphatase activity (EC 3.1.3.55)
This HIV-1 event was inferred from the corresponding human RNA Pol II transcription event. FCP1 dephosphorylates RNAP II in ternary elongation complexes as well as in solution and, therefore, is thought to function in the recycling of RNAP II during the transcription cycle. Biochemical experiments suggest that human FCP1 targets CTDs that are phosphorylated at serine 2 (CTD-serine 2) and/or CTD-serine 5. It is also observed to stimulate elongation independent of its catalytic activity. Dephosphorylation of Ser2 - phosphorylated Pol II results in hypophosphorylated form that disengages capping enzymes (CE).
Where:
  TFIIH = complex of GTF2H2, GTF2H5, ERCC2, ERCC3, GTF2H4, CAK, GTF2H1, GTF2H3
  CAK = complex of CDK7, MNAT1, CCNH
  RNA Pol II (hypophosphorylated):capped pre-mRNA complex = complex of RNA Polymerase II holoenzyme complex (hypophosphorylated):TFIIF complex, Cap Binding Complex (CBC), CTDP1, capped HIV-1 pre-mRNA
  RNA Polymerase II holoenzyme complex (hypophosphorylated):TFIIF complex = complex of POLR2J, TFIIF, POLR2G, POLR2H, POLR2E, POLR2L, POLR2B, POLR2K, POLR2I, POLR2D, POLR2F, POLR2C, p-S5(CTD)-POLR2A
PMID: 12370301
Leads to: step 3

Reaction 3: DSIF complex binds to RNA Pol II (hypophosphorylated)
RNA Pol II (hypophosphorylated):capped pre-mRNA complex + DSIF complex => RNA Pol II (hypophosphorylated) complex bound to DSIF protein
Location: nucleoplasm
This HIV-1 event was inferred from the corresponding human RNA Pol II transcription event. DSIF is a heterodimer consisting of hSPT4 (human homolog of yeast Spt4- p14) and hSPT5 (human homolog of yeast Spt5-p160) (Wada et al. 1998). DSIF association with Pol II may be enabled by Spt5 binding to Pol II creating a scaffold for NELF binding. Spt5 subunit of DSIF can be phosphorylated by P-TEFb (Ivanov et al. 2000).
Where:
  DSIF complex = complex of SUPT4H1, p-SUPT5H
  p-SUPT5H: with phosphorylated residue
  RNA Pol II (hypophosphorylated) complex bound to DSIF protein = complex of RNA Pol II (hypophosphorylated):capped pre-mRNA complex, DSIF complex
PMID: 9857195, 10757782, 12653964, 9450929
Follows, from another pathway: Formation of DSIF complex (in RNA Polymerase II Pre-transcription Events)
Leads to: step 4

Reaction 4: Formation of DSIF:NELF:HIV-1 early elongation complex
NTP(4-) + RNA Pol II (hypophosphorylated) complex bound to DSIF protein + NELF complex => NTP(4-) + DSIF:NELF:early elongation complex
Location: nucleoplasm
This HIV-1 event was inferred from the corresponding human RNA Pol II transcription event.
NELF complex is a ~ 300 kDa multiprotein complex composed of 5 peptides (A - E): ~66,61,59,58 and 46 kDa (Yamaguchi et al 1999). All these peptides are required for NELF-mediated inhibition of Pol II elongation. NELF complex has been reported to bind to the pre-formed DSIF:RNA Pol II complex that may act as a scaffold for its binding. NELF-A is suspected to be involved in Wolf-Hirschhorn syndrome. Binding of DSIF:NELF to RNA Pol II CTD results in abortive termination of early elongation steps by the growing transcripts.
Where:
  NTP(4-) = nucleoside 5'-triphoshate(4-)
  NELF complex = complex of NELFB, NELFA, NELFE, NELFCD
  DSIF:NELF:early elongation complex = complex of RNA Pol II (hypophosphorylated) complex bound to DSIF protein, NELF complex
PMID: 10199401
Follows, from another pathway: Formation of NELF complex (in RNA Polymerase II Pre-transcription Events)
Leads to: step 5
Leads on, in another pathway, to: Limited elongation of the HIV-1 transcript (in Abortive elongation of HIV-1 transcript in the absence of Tat); Hyperphosphorylation (Ser2) of RNA Pol II CTD by P-TEFb complex (in Formation of HIV elongation complex in the absence of HIV Tat)

Reaction 5: Abortive termination of HIV-1 early transcription elongation by DSIF:NELF
DSIF:NELF:early elongation complex => Aborted HIV-1 early elongation complex
Location: nucleoplasm
In the early elongation phase, shorter transcripts typically of ~30 nt in length are generated due to random termination of elongating nascent transcripts. This abortive cessation of elongation has been observed mainly in the presence of DSIF-NELF bound to Pol II complex. (Reviewed in Conaway et al.,2000; Shilatifard et al., 2003 ).
Where:
  Aborted HIV-1 early elongation complex = complex of RNA Pol II (hypophosphorylated) complex bound to DSIF protein, NELF complex
PMID: 10916156, 12676794

Members (33): CCNH, CDK7, CTDP1, ERCC2, ERCC3, GTF2F1, GTF2F2, GTF2H1, GTF2H2, GTF2H3, GTF2H4, GTF2H5, MNAT1, NCBP1, NCBP2, NELFA, NELFB, NELFCD, NELFE, POLR2A, POLR2B, POLR2C, POLR2D, POLR2E, POLR2F, POLR2G, POLR2H, POLR2I, POLR2J, POLR2K, POLR2L, SUPT4H1, SUPT5H